Pathway figure: Proposed role of TgACS and acetyl-CoA in the lipid biosynthetic pathway of T
Paper: Toxoplasma gondii acetyl-CoA synthetase is involved in fatty acid elongation (of long fatty acid chains) during tachyzoite life stages. David Dubois, et al. J Lipid Res. 2018 Jun;59(6):994-1004. PMC5983401, Fig. 7
Candidate Homo sapiens genes, from OCR of the figure and alias matching: PDHB, PDHA1, PDHA2, LPA, PTK2B, DLAT, PAEP, MYL4, PDHX, DLD

Caption: Proposed role of TgACS and acetyl-CoA in the lipid biosynthetic pathway of T. gondii tachyzoite. Acetyl-CoA can be generated by the cytosolic ACS using acetate as a substrate. This pool of acetyl-CoA is used as a substrate for the parasite elongases (ELO1, 2, 3) in the ER to form C18:0, C18:1, C20:0, C20:1, C22:0, and C24:0. These elongated FAs are used to generate phospholipids for the bulk lipid biosynthetic pathways along with the FASII-derived FA and lipid precursor (LPA) made in the apicoplast and the FAs and lipids scavenged from the host. The origin of acetate used by ACS partially derives from metabolized glucose, while another fraction is likely scavenged from the host environment. Acetyl-CoA can also be generated via cytosolic ACL, which uses citrate made by the mitochondrial TCA cycle, and that is exported into the cytosol. This pool of acetyl-CoA can most likely be used by the elongation pathway as a possible redundant route to ACS function in elongation. FAs generated by the apicoplast FASII are the major substrates for the ER elongases. Acetyl-CoA is also made from glycolitic intermediates phosphoenol pyruvate (PEP) and pyruvate by the apicoplast PDH and the mitochondrial BCKDH for the FASII pathway and the mitochondrial TCA cycle, respectively. Theoretically, acetyl-CoA generated by ACS and ACL could fuel the cytosolic FASI pathway but our current results suggest that this is not the case during tachyzoite life stages. APT, apicoplast phosphate transporter, ATS1, apicoplast glycerol-3phosphate acyltransferase; ELO, elongase; Glu, glucose; GT1, glucose transporter; PV, parasitophorous vacuole.
